carboxylesterase
Rhea reaction RHEA:21164

Enzyme classification: EC 3.1.1.1, carboxylesterase
Equation: a carboxylic ester + H2O = an alcohol + a carboxylate + H(+)
Left side:
- a carboxylic ester [carboxylic ester]: CHEBI:33308; formula CO2R2, charge 0; SMILES [1*]C(=O)O[2*]
- H2O [water]: CHEBI:15377; formula H2O, charge 0; SMILES O
Right side:
- an alcohol [alcohol]: CHEBI:30879; formula HOR, charge 0; SMILES *O
- a carboxylate [carboxylic acid anion]: CHEBI:29067; formula CO2R, charge -1; SMILES [1*]C(=O)[O-]
- H(+) [hydron]: CHEBI:15378; formula H, charge 1; SMILES [H+]
Reaction SMILES (left to right): [1*]C(=O)O[2*].[H]O[H]>>*O.[1*]C(=O)[O-].[H+]
Status: approved, chemically balanced.
Gene Ontology function: GO:0106435 carboxylesterase activity
Cross-references: EcoCyc CARBOXYLESTERASE-RXN; MetaCyc CARBOXYLESTERASE-RXN; KEGG R00630
General form of 14 reaction(s):
- a sterol ester + H2O = a sterol + a fatty acid + H(+) (RHEA:10100)
- a triacylglycerol + H2O = a diacylglycerol + a fatty acid + H(+) (RHEA:12044)
- an acetyl ester + H2O = an aliphatic alcohol + acetate + H(+) (RHEA:12957)
- bis(2-ethylhexyl)phthalate + H2O = 2-ethylhexan-1-ol + 2-ethylhexyl phthalate + H(+) (RHEA:15529)
- 5-(3,4-diacetoxybut-1-ynyl)-2,2'-bithiophene + H2O = 5-(3-hydroxy-4-acetoxybut-1-ynyl)-2,2'-bithiophene + acetate + H(+) (RHEA:16313)
- juvenile hormone II + H2O = juvenile hormone II carboxylate + methanol + H(+) (RHEA:16393)
- all-trans-retinyl hexadecanoate + H2O = retinol + hexadecanoate + H(+) (RHEA:21508)
- cocaine + H2O = ecgonine methyl ester + benzoate + H(+) (RHEA:27506)
- an all-trans-retinyl ester + H2O = 11-cis-retinol + a fatty acid + H(+) (RHEA:31771)
- an all-trans-retinyl ester + H2O = 13-cis-retinol + a fatty acid + H(+) (RHEA:31779)
- an all-trans-retinyl ester + H2O = all-trans-retinol + a fatty acid + H(+) (RHEA:38555)
- a fatty acid ethyl ester + H2O = ethanol + a fatty acid + H(+) (RHEA:50148)
- a fatty acid ester + H2O = an aliphatic alcohol + a fatty acid + H(+) (RHEA:59388)
- 1-O-methyl-(5Z,8Z,11Z,14Z)-eicosatetraenoate + H2O = methanol + (5Z,8Z,11Z,14Z)-eicosatetraenoate + H(+) (RHEA:63052)

Enzymes curated in Swiss-Prot (197 proteins, 133 organisms):
- Actinidia eriantha (Velvet vine) (Actinidia fulvicoma var. lanata): CXE1, Carboxylesterase 1 (Q0ZPV7; experimental; PMID:17256879)
- Amycolatopsis mediterranei (strain S699) (Nocardia mediterranei): cut1, Cutinase (P0DX29; experimental; PMID:19806375, PMID:21145735, PMID:33598102, PMID:35195792)
- Arabidopsis thaliana (Mouse-ear cress): CXE8, Probable carboxylesterase 8 (O64640); CXE9, Probable carboxylesterase 9 (O64641); SAG101, Senescence-associated carboxylesterase 101 (Q4F883; experimental; PMID:11971136); CXE16, Probable carboxylesterase 16 (Q8LED9); CXE3, Probable carboxylesterase 3 (Q9FX92); CXE4, Probable carboxylesterase 4, mitochondrial (Q9FX93); CXE5, Probable carboxylesterase 5 (Q9FX94); CXE17, Probable carboxylesterase 17 (Q9LFR7); CXE11, Probable carboxylesterase 11 (Q9LK21); CXE1, Probable carboxylesterase 1 (Q9LMA7); CXE18, Probable carboxylesterase 18 (Q9LT10); CXE20, Carboxylesterase 20 (Q9LVB8; physiological direction left-to-right; experimental; PMID:33986761); CXE13, Probable carboxylesterase 13 (Q9SMM9); CXE12, Probable carboxylesterase 12 (Q9SMN0); CXE6, Probable carboxylesterase 6 (Q9SX25); CXE2, Probable carboxylesterase 2 (Q9SX78); CXE7, Probable carboxylesterase 7 (Q9ZQ91)
- Bacillus subtilis (strain 168): ybfK, Carboxylesterase YbfK (O31452; experimental; PMID:11389736); est, Carboxylesterase (O32232); nap, Uncharacterized carboxylesterase nap (P96688)
- Botrytis cinerea (strain B05.10) (Noble rot fungus) (Botryotinia fuckeliana): lip1, Secreted lipase 1 (Q5XTQ4; experimental; PMID:20565655, PMID:7609604)
- Escherichia coli (strain K12): frsA, Esterase FrsA (P04335; experimental; PMID:15808744)
- Geobacillus stearothermophilus (Bacillus stearothermophilus): est, Carboxylesterase (Q06174; experimental; PMID:15033540)
- Glycine max (Soybean) (Glycine hispida): HIDH, 2-hydroxyisoflavanone dehydratase (Q5NUF3; experimental; PMID:15734910)
- Glycyrrhiza echinata (Licorice): HIDM, 2-hydroxyisoflavanone dehydratase (Q5NUF4; experimental; PMID:15734910)
- Homo sapiens (Human): CES2, Cocaine esterase (O00748; experimental; PMID:9169443); CES1, Liver carboxylesterase 1 (P23141; experimental; PMID:7980644, PMID:9169443, PMID:9490062); CES5A, Carboxylesterase 5A (Q6NT32; by sequence model); CES3, Carboxylesterase 3 (Q6UWW8; by sequence model); OVCA2, Esterase OVCA2 (Q8WZ82; experimental; PMID:32182256)
- Mus musculus (Mouse): Ces1c, Carboxylesterase 1C (P23953; by sequence model); Ces3a, Carboxylesterase 3A (Q63880; by sequence model); Ces1e, Carboxylesterase 1E (Q64176; by sequence model); Ces5a, Carboxylesterase 5A (Q6AW46; by sequence model); Ces1, Liver carboxylesterase 1 (Q8VCC2; by sequence model); Ces1d, Carboxylesterase 1D (Q8VCT4; experimental; PMID:15269189); Ces3b, Carboxylesterase 3B (Q8VCU1; by sequence model); Ces1f, Carboxylesterase 1F (Q91WU0; experimental; PMID:16804080); Ovca2, Esterase OVCA2 (Q9D7E3; by similarity)
- Mycobacterium tuberculosis (strain ATCC 25618 / H37Rv): Rv0045c, Esterase Rv0045c (I6XU97; experimental; PMID:20957207, PMID:25354081); lipV, Lipase LipV (L0TC47; experimental; PMID:24234750); lipF, Carboxylesterase/phospholipase LipF (O06350; experimental; PMID:15939293); lipN, Carboxylic ester hydrolase LipN (P95125; experimental; PMID:26212120); nlhH, Carboxylesterase NlhH (P9WK87; physiological direction left-to-right; experimental; PMID:15373841)
- Ovis aries (Sheep): CES5A, Carboxylesterase 5A (Q3T930; experimental; PMID:16251497)
- Pseudomonas aeruginosa (strain ATCC 15692 / DSM 22644 / CIP 104116 / JCM 14847 / LMG 12228 / 1C / PRS 101 / PAO1): estA, Esterase EstA (O33407; experimental; PMID:10559163, PMID:20931591); tesA, Esterase TesA (Q9HZY8; experimental; PMID:20931591)
- Pseudomonas putida (strain ATCC 47054 / DSM 6125 / CFBP 8728 / NCIMB 11950 / KT2440): estP, Esterase EstP (Q88QS0; experimental; PMID:20931591)
- Rattus norvegicus (Rat): Ces1c, Carboxylesterase 1C (P10959; experimental; PMID:9305911); Ces1d, Carboxylesterase 1D (P16303; experimental; PMID:1429692); Ces5a, Carboxylesterase 5A (Q5GRG2; by sequence model); Liver carboxylesterase B-1 (Q63010; by sequence model); Ces1e, Carboxylesterase 1E (Q63108; by sequence model); Ces1f, Liver carboxylesterase 1F (Q64573; by sequence model)
- Staphylococcus aureus (strain NCTC 8325 / PS 47): frmB, S-formylglutathione hydrolase FrmB (Q2FUY3; experimental; PMID:32865965); fphE, Carboxylesterase FphE (Q2FV39; by similarity); fphB, Carboxylesterase FphB (Q2FV90; experimental; PMID:29769740)
- Staphylococcus aureus (strain Newman): frmB, S-formylglutathione hydrolase FrmB (A0A0H3KFB7; experimental; PMID:34279224); gloB, Hydroxyacylglutathione hydrolase GloB (P0DY75; experimental; PMID:34279224); fphB, Carboxylesterase FphB (P0DYJ0; experimental; PMID:29769740)
- Staphylococcus aureus (strain USA300): fphI, Carboxylesterase FphI (A0A0H2XI47; experimental; PMID:39726198); fphB, Carboxylesterase FphB (A0A0H2XJG5; experimental; PMID:40013487); fphH, Carboxylesterase FphH (A0A0H2XJL0; experimental; PMID:37824340, PMID:39726198, PMID:40447595); fphE, Carboxylesterase FphE (Q2FDS6; experimental; PMID:38411555, PMID:40013487, PMID:40447595, PMID:41875159)
- Sus scrofa (Pig): Liver carboxylesterase (Q29550; experimental; PMID:16223870, PMID:9490062, PMID:9799112)
- Thermobifida fusca (Thermomonospora fusca): Carboxylesterase (P86325; experimental)
- Thermotoga maritima (strain ATCC 43589 / DSM 3109 / JCM 10099 / NBRC 100826 / MSB8): estD, Esterase EstD (Q9WYH1; experimental; PMID:17466017)
- Vibrio vulnificus (strain CMCP6): frsA, Esterase FrsA (Q8DF91; experimental; PMID:30951551)
- Apis mellifera (Honeybee): Venom carboxylesterase-6 (B2D0J5; by sequence model)
- Aspergillus clavatus (strain ATCC 1007 / CBS 513.65 / DSM 816 / NCTC 3887 / NRRL 1 / QM 1276 / 107): patB, Carboxylesterase patB (A1CFK9; by sequence model)
- Bombus ignitus (Fiery-tailed bumble bee): vCaE, Carboxylic ester hydrolase (A0A8B0RBM2; curator inference; PMID:33810599)
- Bos taurus (Bovine): OVCA2, Esterase OVCA2 (Q3SZ07; by similarity)
- Caenorhabditis briggsae: ges-1, Gut esterase 1 (Q04456; by sequence model)
- Caenorhabditis elegans: ges-1, Gut esterase 1 (Q04457; by sequence model); cest-33, Esterase cest-33 (Q07085; by sequence model)
- Canis lupus familiaris (Dog) (Canis familiaris): CES5A, Carboxylesterase 5A (Q6AW47; by sequence model)
- Cellvibrio japonicus (strain Ueda107) (Pseudomonas fluorescens subsp. cellulosa): bioC, Biotin biosynthesis bifunctional protein BioHC (B3PI89)
- Citrobacter koseri (strain ATCC BAA-895 / CDC 4225-83 / SGSC4696): frsA, Esterase FrsA (A8AKP9; by sequence model)
- Cochliobolus lunatus (Filamentous fungus) (Curvularia lunata): clz11, Probable carboxylesterase clz11 (A0A345BJN2; curator inference)
- Culex pipiens (House mosquito): B1, Esterase B1 (P16854; by sequence model); Esterase B2 (P21370; by sequence model)
- Danio rerio (Zebrafish) (Brachydanio rerio): ovca2, Esterase OVCA2 (Q503Y4; by similarity)
- Drosophila mauritiana (Fruit fly): Est-6, Esterase 6 (P47982; by sequence model)
- Drosophila melanogaster (Fruit fly): Est-6, Esterase-6 (P08171; by sequence model); Est-P, Esterase P (P18167; by sequence model)
- Drosophila miranda (Fruit fly): Est-5A, Esterase-5A (O16168; by sequence model); Est-5C, Esterase-5C (O16169; by sequence model); Est-5B, Esterase-5B (O16170; by sequence model)
- Drosophila mojavensis (Fruit fly): Est-4, Esterase-4 (P10094; by sequence model); Est-5, Esterase-5 (P10095; by sequence model)
- Drosophila persimilis (Fruit fly): Est-5C, Esterase-5C (O16171; by sequence model); Est-5B, Esterase-5B (O16172; by sequence model); Est-5A, Esterase-5A (O16173; by sequence model)
- Drosophila pseudoobscura pseudoobscura (Fruit fly): Est-5C, Esterase-5C (P25725; by sequence model); Est-5B, Esterase-5B (P25726; by sequence model); Est-5A, Esterase-5A (P25727; by sequence model)
- Drosophila simulans (Fruit fly): Est-6, Esterase 6 (Q08662; by sequence model)
- Drosophila virilis (Fruit fly): EstS, Esterase S (Q05487; by sequence model)
- Enterobacter sp. (strain 638): frsA, Esterase FrsA (A4W6X1; by sequence model)
- Erwinia tasmaniensis (strain DSM 17950 / CFBP 7177 / CIP 109463 / NCPPB 4357 / Et1/99): frsA, Esterase FrsA (B2VHN2; by sequence model)
- Escherichia coli (strain 55989 / EAEC): frsA, Esterase FrsA (B7L3Z1; by sequence model)
- Escherichia coli (strain ATCC 8739 / DSM 1576 / NBRC 3972 / NCIMB 8545 / WDCM 00012 / Crooks): frsA, Esterase FrsA (B1J0Z5; by sequence model)
- Escherichia coli (strain K12 / DH10B): frsA, Esterase FrsA (B1XDY2; by sequence model)
- Escherichia coli (strain K12 / MC4100 / BW2952): frsA, Esterase FrsA (C4ZT96; by sequence model)
- Escherichia coli (strain SE11): frsA, Esterase FrsA (B6I019; by sequence model)
- Escherichia coli (strain SMS-3-5 / SECEC): frsA, Esterase FrsA (B1LHT5; by sequence model)
- Escherichia coli (strain UTI89 / UPEC): frsA, Esterase FrsA (Q1RFT1; by sequence model)
- Escherichia coli O127:H6 (strain E2348/69 / EPEC): frsA, Esterase FrsA (B7UJC7; by sequence model)
- Escherichia coli O139:H28 (strain E24377A / ETEC): frsA, Esterase FrsA (A7ZHZ8; by sequence model)
- Escherichia coli O157:H7: frsA, Esterase FrsA (Q8X7N7; by sequence model)
- Escherichia coli O157:H7 (strain EC4115 / EHEC): frsA, Esterase FrsA (B5Z1I3; by sequence model)
- Escherichia coli O17:K52:H18 (strain UMN026 / ExPEC): frsA, Esterase FrsA (B7N8H0; by sequence model)
- Escherichia coli O1:K1 / APEC: frsA, Esterase FrsA (A1A7V0; by sequence model)
- Escherichia coli O45:K1 (strain S88 / ExPEC): frsA, Esterase FrsA (B7MC89; by sequence model)
- Escherichia coli O6:H1 (strain CFT073 / ATCC 700928 / UPEC): frsA, Esterase FrsA (Q8FKM5; by sequence model)
- Escherichia coli O6:K15:H31 (strain 536 / UPEC): frsA, Esterase FrsA (Q0TL77; by sequence model)
- Escherichia coli O7:K1 (strain IAI39 / ExPEC): frsA, Esterase FrsA (B7NK86; by sequence model)
- Escherichia coli O8 (strain IAI1): frsA, Esterase FrsA (B7M268; by sequence model)
- Escherichia coli O81 (strain ED1a): frsA, Esterase FrsA (B7MQ75; by sequence model)
- Escherichia coli O9:H4 (strain HS): frsA, Esterase FrsA (A7ZWK2; by sequence model)
- Escherichia fergusonii (strain ATCC 35469 / DSM 13698 / CCUG 18766 / IAM 14443 / JCM 21226 / LMG 7866 / NBRC 102419 / NCTC 12128 / CDC 0568-73): frsA, Esterase FrsA (B7LNG1; by sequence model)
- Felis catus (Cat) (Felis silvestris catus): CES5A, Carboxylesterase 5A (Q8I034; by sequence model)
- Fungal sp. (strain ATCC 74256): phiG, Probable secreted lipase phiG (A0A348HAY2; by similarity)
- Gibberella moniliformis (strain M3125 / FGSC 7600) (Maize ear and stalk rot fungus) (Fusarium verticillioides): FVEG_12634, Carboxylic ester hydrolase FVEG_12634 (W7MSI0; by sequence model)
- Gibberella zeae (strain ATCC MYA-4620 / CBS 123657 / FGSC 9075 / NRRL 31084 / PH-1) (Wheat head blight fungus) (Fusarium graminearum): FGL4, Secreted lipase 4 (I1RHF8; by sequence model); LIP5, Secreted lipase 5 (I1RIF1; by sequence model)
- Helianthus annuus (Common sunflower): Seed fatty acyl-ester hydrolase (P81098)
- Heliothis virescens ascovirus 3e (HvAV-3e): ORF19, Putative esterase (A4KX74)
- Klebsiella pneumoniae subsp. pneumoniae (strain ATCC 700721 / MGH 78578): frsA, Esterase FrsA (A6T533; by sequence model)
- Klebsiella variicola (strain 342) (Klebsiella pneumoniae): frsA, Esterase FrsA (B5Y1D9; by sequence model)
- Macaca fascicularis (Crab-eating macaque) (Cynomolgus monkey): CES1, Liver carboxylesterase 1 (O46421; by sequence model)
- Mesocricetus auratus (Golden hamster): Liver carboxylesterase (Q64419; by sequence model)
- Mycobacterium tuberculosis (strain CDC 1551 / Oshkosh): nlhH, Carboxylesterase NlhH (P9WK86; by similarity); lipF, Carboxylesterase/phospholipase LipF (Q7D5F9; by similarity)
- Myzus persicae (Green peach aphid) (Aphis persicae): Esterase E4 (P35501; by sequence model); Esterase FE4 (P35502; by sequence model)
- Oryctolagus cuniculus (Rabbit): Liver carboxylesterase 1 (P12337; by sequence model); CES2, Cocaine esterase (P14943; by sequence model)
- Pectobacterium atrosepticum (strain SCRI 1043 / ATCC BAA-672) (Erwinia carotovora subsp. atroseptica): frsA, Esterase FrsA (Q6D1I1; by sequence model)
- Pectobacterium carotovorum subsp. carotovorum (strain PC1): frsA, Esterase FrsA (C6DCX9; by sequence model)
- Penicillium expansum (Blue mold rot fungus): patB, Carboxylesterase patB (A0A075TXZ3; by sequence model)
- Phoma sp. (strain ATCC 20986 / MF5453): M8, Probable carboxylesterase M8 (A0A3G1DJF0; curator inference)
- Photobacterium profundum (strain SS9): frsA, Esterase FrsA (Q6LTX5; by sequence model)
- Photorhabdus laumondii subsp. laumondii (strain DSM 15139 / CIP 105565 / TT01) (Photorhabdus luminescens subsp. laumondii): frsA, Esterase FrsA (Q7N7B3; by sequence model)
- Pongo abelii (Sumatran orangutan) (Pongo pygmaeus abelii): CES3, Carboxylesterase 3 (Q5RCL7; by sequence model)
- Pseudomonas fluorescens: estA, Carboxylesterase 1 (Q51758); estB, Carboxylesterase 2 (Q53547)
- Pseudomonas putida (Arthrobacter siderocapsulatus): estA, Esterase EstA (Q6B6R8)
- Saccharophagus degradans (strain 2-40 / ATCC 43961 / DSM 17024): bioC, Biotin biosynthesis bifunctional protein BioHC (Q21FY5)
- Salmonella agona (strain SL483): frsA, Esterase FrsA (B5EWK1; by sequence model)
- Salmonella arizonae (strain ATCC BAA-731 / CDC346-86 / RSK2980): frsA, Esterase FrsA (A9MNR8; by sequence model)
- Salmonella choleraesuis (strain SC-B67): frsA, Esterase FrsA (Q57ST6; by sequence model)
- Salmonella dublin (strain CT_02021853): frsA, Esterase FrsA (B5FJX0; by sequence model)
- Salmonella enteritidis PT4 (strain P125109): frsA, Esterase FrsA (B5R4S2; by sequence model)
- Salmonella gallinarum (strain 287/91 / NCTC 13346): frsA, Esterase FrsA (B5R5R5; by sequence model)
- Salmonella heidelberg (strain SL476): frsA, Esterase FrsA (B4T7Q1; by sequence model)
- Salmonella newport (strain SL254): frsA, Esterase FrsA (B4SVW0; by sequence model)
- Salmonella paratyphi A (strain AKU_12601): frsA, Esterase FrsA (B5BDQ1; by sequence model)
- Salmonella paratyphi A (strain ATCC 9150 / SARB42): frsA, Esterase FrsA (Q5PF65; by sequence model)
- Salmonella paratyphi B (strain ATCC BAA-1250 / SPB7): frsA, Esterase FrsA (A9MY08; by sequence model)
- Salmonella paratyphi C (strain RKS4594): frsA, Esterase FrsA (C0Q6T7; by sequence model)
- Salmonella schwarzengrund (strain CVM19633): frsA, Esterase FrsA (B4TZ86; by sequence model)
- Salmonella typhi: frsA, Esterase FrsA (Q8Z933; by sequence model)
- Salmonella typhimurium (strain LT2 / SGSC1412 / ATCC 700720): frsA, Esterase FrsA (P37722; by sequence model)
- Schizaphis graminum (Green bug aphid): Esterase 56 kDa subunit (P81011; by sequence model); Esterase 52 kDa subunit (P81012; by sequence model); SG1, Esterase SG1 (P81429; by sequence model)
- Serratia proteamaculans (strain 568): frsA, Esterase FrsA (A8GAD1; by sequence model)
- Shigella boydii serotype 18 (strain CDC 3083-94 / BS512): frsA, Esterase FrsA (B2U3T0; by sequence model)
- Shigella boydii serotype 4 (strain Sb227): frsA, Esterase FrsA (Q325P7; by sequence model)
- Shigella dysenteriae serotype 1 (strain Sd197): frsA, Esterase FrsA (Q32J22; by sequence model)
- Shigella flexneri: frsA, Esterase FrsA (Q83M81; by sequence model)
- Shigella flexneri serotype 5b (strain 8401): frsA, Esterase FrsA (Q0T7R0; by sequence model)
- Shigella sonnei (strain Ss046): frsA, Esterase FrsA (Q3Z598; by sequence model)
- Spodoptera frugiperda ascovirus 1a (SfAV-1a): ORF13, Putative esterase (Q0E588)
- Staphylococcus aureus (strain Mu50 / ATCC 700699): fphE, Carboxylesterase FphE (Q99R57; by similarity)
- Teredinibacter turnerae (strain ATCC 39867 / T7901): bioC, Biotin biosynthesis bifunctional protein BioHC (C5BMZ8)
- Thermobifida fusca (strain YX): Tfu_2427, Carboxylesterase (Q47M62; by similarity)
- Trichophyton mentagrophytes (strain ATCC MYA-4681 / CBS 112371) (Arthroderma benhamiae): ARB_00047, Probable secreted lipase ARB_00047 (D4AV38; by similarity)
- Vibrio cholerae serotype O1 (strain ATCC 39315 / El Tor Inaba N16961): frsA, Esterase FrsA (Q9KPT6; by sequence model)
- Vibrio cholerae serotype O1 (strain ATCC 39541 / Classical Ogawa 395 / O395): frsA, Esterase FrsA (A5F605; by sequence model)
- Vibrio cholerae serotype O1 (strain M66-2): frsA, Esterase FrsA (C3LQ48; by sequence model)
- Vibrio parahaemolyticus serotype O3:K6 (strain RIMD 2210633): frsA, Esterase FrsA (Q87RV2; by sequence model)
- Vibrio vulnificus (strain YJ016): frsA, Esterase FrsA (Q7MN61; by sequence model)
- Xenopus tropicalis (Western clawed frog) (Silurana tropicalis): ovca2, Esterase OVCA2 (A4II73; by similarity)
- Yersinia enterocolitica serotype O:8 / biotype 1B (strain NCTC 13174 / 8081): frsA, Esterase FrsA (A1JNX9; by sequence model)
- Yersinia pestis: frsA, Esterase FrsA (Q8D170; by sequence model)
- Yersinia pestis (strain Pestoides F): frsA, Esterase FrsA (A4TPK3; by sequence model)
- Yersinia pestis bv. Antiqua (strain Angola): frsA, Esterase FrsA (A9R2X3; by sequence model)
- Yersinia pestis bv. Antiqua (strain Antiqua): frsA, Esterase FrsA (Q1C4E4; by sequence model)
- Yersinia pestis bv. Antiqua (strain Nepal516): frsA, Esterase FrsA (Q1CLC9; by sequence model)
- Yersinia pseudotuberculosis serotype I (strain IP32953): frsA, Esterase FrsA (Q66DZ1; by sequence model)
- Yersinia pseudotuberculosis serotype IB (strain PB1/+): frsA, Esterase FrsA (B2K659; by sequence model)
- Yersinia pseudotuberculosis serotype O:1b (strain IP 31758): frsA, Esterase FrsA (A7FLI4; by sequence model)
- Yersinia pseudotuberculosis serotype O:3 (strain YPIII): frsA, Esterase FrsA (B1JIH5; by sequence model)

Literature: PMID:5353595, PMID:4981346, PMID:5785220, PMID:13208632, PMID:4884138
